HSC Niche Biology and HSC Expansion Ex Vivo
HSC Niche Biology and HSC Expansion Ex Vivo. Sachin Kumar, et al. Trends Mol Med. ;23(9):799-819. PMC5600322, F2

(A) Hematopoietic stem cells (HSCs) exhibit condense and immature mitochondria, low metabolic status and high glycolytic activity, as suggested by low ATP, low ROS and low membrane potential (ΔΨ) which uphold stemness of the HSCs, in contrast to progenitors and more differentiated cells that exhibit high mitochondrial activity and utilize oxidative phosphorylation (OXPHOS). Furthermore, stabilized hypoxia-inducible factor 1α (HIF1α) in HSCs can support self-renewal and stemness potential. (B) Mechanisms of metabolic regulation of HSC function. Under hypoxic conditions, cytokine TPO and MEIS1 can stabilize HIF1α to promote glycolysis by regulating glycolytic pathway enzymes including HK, hexokinase; LDHA, lactate dehydrogenase A; PFK, phosphofructokinase 2; PKM2, pyruvate kinase M2. HIF1α can also controls HOXB4 and pyruvate dehydrogenase kinase (PDK) activation that prevents pyruvate oxidation by suppressing the pyruvate dehydrogenase (PDH) complex, inhibiting oxidative phosphorylation and leading to maintenance of HSC quiescence and stemness. ROS, Reactive Oxygen Species: MEIS1, Meis Homeobox 1; TPO, thrombopoietin; HIF, hypoxia-inducible factor; HOXB4, Homeobox B4; PDK, pyruvate dehydrogenase kinase;

Candidate Homo sapiens genes, from OCR of the figure and alias matching: HIF1A, MEIS1, TPO, LDHA
Candidate Mus musculus genes, from OCR of the figure and alias matching: ti, Hif1a, Meis1, Hk, Tpo, Ldha
